# TRAPPC3
Organism: Homo sapiens
Identifier: O43617
Protein name: Trafficking protein particle complex subunit 3

Regulation collected from pathway and interaction resources:
AR (Androgen receptor) regulates transcription of TRAPPC3 [HTRIdb; PMID 20610535]
E2F4 (Transcription factor E2F4) regulates transcription of TRAPPC3 [HOCOMOCO, PAZAR, DoRothEA confidence C; PMID 21247883]
hsa-miR-1-3p targets the mRNA of TRAPPC3 [miRecords; PMID 15685193]
Binding partners, no direction known: TRAPPC1 [HINT, HuRI, IntAct, Lit-BM-17; PMID 21525244, 33961781, 35271311, 32296183, 11805826]; TRAPPC2L [HINT, HPRD, HuRI, IntAct, Lit-BM-17, SPIKE; PMID 21453443, 21525244, 21827752, 33961781, 16189514, 25416956, 17145710]; TRAPPC5 [HINT, HuRI, IntAct; PMID 21525244, 33961781, 32296183]; TRAPPC6A [HINT, HPRD, HuRI, IntAct, Lit-BM-17, SPIKE; PMID 16262728, 16828797, 18930054, 21525244, 16189514, 25416956, 31515488, 32296183, 11805826]; TRAPPC6B [HINT, IntAct, Lit-BM-17, SPIKE; PMID 16828797, 16908848, 18930054, 20372964, 21525244]; TRAPPC9 [BioGRID, SPIKE; PMID 35697692, 18930054]

Intercellular roles and location: intracellular